RMI1 (Homo sapiens): relations recorded in Comparative Toxicogenomics Database
Gene-to-gene relations here were derived automatically, often by joining two papers through a shared chemical. They need not mean that one gene acts on the other.

RMI1 has its expression controlled by INS [PMID 28628672].
RMI1 is affected by 2-methylcholine [PMID 21179406]; 3-isobutyl-1-methyl-7H-xanthine [PMID 28628672]; Enterolactone [PMID 19167446]; FR900359 [PMID 37730182]; Resveratrol [PMID 19167446]; aflatoxin M1 [PMID 30928695]; all-trans-retinoic acid [PMID 33167477]; benzo[a]pyrene diol epoxide I [PMID 20382639]; bisphenol F [PMID 28628672]; cadmium dichloride [PMID 26472689]; caffeine [PMID 35688186]; calcitriol [PMID 21592394]; copper(II) sulfate [PMID 19549813]; coumarin [PMID 35688186]; coumestrol [PMID 19167446]; cyclosporin A [PMID 25562108]; dexamethasone [PMID 28628672]; dicrotophos [PMID 28302478]; indometacin [PMID 28628672]; methylparaben [PMID 31745603]; paracetamol [PMID 22230336, 33387578]; paraquat [PMID 35182771]; perfluorooctane-1-sulfonic acid [PMID 27153767]; picoxystrobin [PMID 33512557]; testosterone [PMID 21592394].
RMI1 is affected by thapsigargin [PMID 22378314]; tunicamycin [PMID 22378314]; uranium atom [PMID 15672453]; urethane [PMID 28818685]; valproic acid [PMID 25979313, 29154799].